Pathway figure: Of NRF2 Pathway in Preventing Developmental and Reproductive Toxicity of Fine Particles
Paper: Potential of NRF2 Pathway in Preventing Developmental and Reproductive Toxicity of Fine Particles. Ying-Ji Li, et al. Front Toxicol. 2021;3:710225. PMC8915851, F2
Automatic matches of the figure's words to Homo sapiens gene names (unchecked): PARTICL, GABPA, NFE2L2, ASF1A, NCOA5

Caption: Hypothesis schematic diagram of the potential NRF2 pathways to prevent developmental and reproductive toxicity of fine particles. The colored lines show the putative NRF2 signaling pathway, with the signals being weaker in the order green, orange, and red. ROS: reactive oxygen species, UFPs: ultrafine particles, C/C: wild-type homozygous (c.–617C/C) alleles, C/A: SNP heterozygous (c.–617C/A) alleles, A/A: SNP homozygous (c.–617A/A) alleles; Green arrowhead: antioxidant intervention (NRF2-activating compounds, etc.).
